Module: GDP-D-Rha biosynthesis, GDP-Man => GDP-D-Rha
KEGG module M01018
Class: Pathway modules > Glycan metabolism > Nucleotide sugar biosynthesis

## Reaction steps
(1) GDP-mannose => GDP-4-dehydro-6-deoxy-D-mannose. GDP-mannose <=> GDP-4-dehydro-6-deoxy-D-mannose + H2O (R00888, EC 4.2.1.47); catalysed by GDPmannose 4,6-dehydratase (gmd, GMDS, K01711). Genes: human GMDS; Arabidopsis MUR1, GMD1; E. coli gmd.
(2) GDP-4-dehydro-6-deoxy-D-mannose => GDP-6-deoxy-D-mannose. GDP-6-deoxy-D-mannose + NAD+ <=> GDP-4-dehydro-6-deoxy-D-mannose + NADH + H+ (R03397, EC 1.1.1.187, 1.1.1.281); catalysed by GDP-4-dehydro-6-deoxy-D-mannose reductase (rmd, K15856). Alternatively: GDP-6-deoxy-D-mannose + NADP+ <=> GDP-4-dehydro-6-deoxy-D-mannose + NADPH + H+ (R03399, EC 1.1.1.187, 1.1.1.281); catalysed by GDP-4-dehydro-6-deoxy-D-mannose reductase (rmd, K15856).

## Required orthologs, block by block
(1) GDPmannose 4,6-dehydratase (gmd, GMDS, K01711)
(2) GDP-4-dehydro-6-deoxy-D-mannose reductase (rmd, K15856)

## Logical definition
K01711 K15856

## Organisms with the complete set
* 460 genomes: Bacteria 455, Archaea 4, Other 1
* Including Xanthomonas albilineans, Xanthomonas vasicola pv. vasculorum, Xanthomonas indica, Pseudoxanthomonas daejeonensis, Lysobacter capsici, Lysobacter gummosus

## Pathways
* Fructose and mannose metabolism (map00051)
* O-Antigen nucleotide sugar biosynthesis (map00541)
* Metabolic pathways (map01100)
* Biosynthesis of nucleotide sugars (map01250)

## References
* Maki M et al. Functional expression of Pseudomonas aeruginosa GDP-4-keto-6-deoxy-D-mannose reductase which synthesizes GDP-rhamnose. Eur J Biochem 269:593-601 (2002) doi:10.1046/j.0014-2956.2001.02688.x
